EutR regulon
Paracoccus denitrificans PD1222, RegPrecise 3

Biological process: Ethanolamine utilization
Effector: Ethanolamine
Regulator family: RpiR
Regulator locus tag: Pden_4542
Regulog: EutR - Rhodobacterales
Regulator type: Transcription factor
Size: 8 genes in 2 operons
Method: comparative genomics reconstruction; positions are relative to the first gene's start codon

Regulated operons:
- eutA-eutQ-eutM-eutP-eutB-eutX-eutY. Sites: TTCGTAACATTCTTAACAGG at -93 (score 4.1); TCTGAAAAATAATTGACAGA at -63 (score 5.1). Genes: eutA (Pden_4543): COG3931: Predicted N-formylglutamate amidohydrolase; eutQ (Pden_4544): TRAP-type ethanolamine transport system, small permease component; eutM (Pden_4545): TRAP-type ethanolamine transport system, large permease component; eutP (Pden_4546): TRAP-type ethanolamine transport system, periplasmic component; eutB (Pden_4547): glutamine synthetase family protein; eutX (Pden_4548): Aldehyde dehydrogenase (EC 1.2.1.3); eutY (Pden_4549): Alcohol dehydrogenase (EC 1.1.1.1).
- eutR. Sites: TCTGTCAATTATTTTTCAGA at -78 (score 5.1); CCTGTTAAGAATGTTACGAA at -48 (score 4.1). Genes: eutR (Pden_4542): Transcriptional regulator of ethanolamine utilization, RpiR family.
